2-(1-hexyloxyethyl)-2-devinyl pyropheophorbide-a
Homo sapiens, Comparative Toxicogenomics Database, MeSH C083998

Interactions in context:
- CYP2C9 protein results in increased abundance of 2-(1-hexyloxyethyl)-2-devinyl pyropheophorbide-a (PMID 11668218)
